(+)-sesamolin (cpd25493) in ModelSEED biochemistry

formula C20H18O7, charge 0, mass 370.0; SMILES c1cc2c(cc1O[C@H]1OC[C@H]3[C@@H]1CO[C@@H]3c1ccc3c(c1)OCO3)OCO2; InChIKey ZZMNWJVJUKMZJY-AFHBHXEDSA-N

MetaCyc CPD-8928

Formed in:
- O2 + 2 H+ + (+)-sesamolinol => 2 H2O + (+)-sesamolin (rxn25084, EC 1.-.-.-)
- O2 + 2 H+ + (+)-sesamin => H2O + (+)-sesamolin (rxn25085, EC 1.-.-.-)
- O2 + 2 (+)-sesamin => 2 (+)-sesamolin (rxn42612)
- O2 + 2 (+)-sesamolinol => 2 H2O + 2 (+)-sesamolin (rxn44078)